The Crystal Protein (Cry) Family (TC 1.C.78)

Transporter Classification Database family. Class 1: Channels/Pores; subclass 1.C: Pore-Forming Toxins (Proteins and Peptides). Superfamily: Aerolysin Superfamily.

Crystal proteins of Bacillus thuringiensis form pores in lepidopteran larvae and have insecticidal activity (Brown and Whiteley, 1992; Okumura et al., 2006). They form discrete families, some of which are related to other cytotoxins from a variety of bacteria.

The generalized transport reaction is: ions (in) ions (out)